Pathway: glycerophospholipid metabolism
Organism: Rhodopseudomonas palustris (strain BisB5)

Class: Membrane lipid metabolism

Member: Glycerol-3-phosphate dehydrogenase [NAD(P)+], gene gpsA (RPD_0471), UniProt Q13DY0, EC 1.1.1.94
  dihydroxyacetone phosphate + NADH + H(+) => sn-glycerol 3-phosphate + NAD(+) [RHEA:11092]
  dihydroxyacetone phosphate + NADPH + H(+) => sn-glycerol 3-phosphate + NADP(+) [RHEA:11096]
  Location: Cytoplasm
  Evidence for the pathway: by sequence model
